Reaction: PG(18:2(9Z,12Z)/16:0) = 1-(9Z,12Z,15Z-octadecatrienoyl)-2-hexadecanoyl-sn-glycero-3-phospho-(1'-sn-glycerol)
Not balanced or not checked.
Compounds:
- PG(18:2(9Z,12Z)/16:0) (MNXM7975; chebi:89351), C40H75O10P, charge 0, SMILES CCCCC/C=C\C/C=C\CCCCCCCC(=O)OC[C@H](COP(=O)(O)OC[C@@H](O)CO)OC(=O)CCCCCCCCCCCCCCC
- 1-(9Z,12Z,15Z-octadecatrienoyl)-2-hexadecanoyl-sn-glycero-3-phospho-(1'-sn-glycerol) (MNXM9568; slm:000040830), C40H72O10P, charge -1, SMILES CC/C=C\C/C=C\C/C=C\CCCCCCCC(=O)OC[C@H](COP(=O)([O-])OC[C@@H](O)CO)OC(=O)CCCCCCCCCCCCCCC

The same reaction in each source database:
- ModelSEED: 1-(9Z,12Z-octadecadienoyl)-2-hexadecanoyl-sn-glycero-3-phospho-(1'-sn-glycerol) = 2 H+ + 1-(9Z,12Z,15Z-octadecatrienoyl)-2-hexadecanoyl-sn-glycero-3-phospho-(1'-sn-glycerol)

Names: RXN-8317.c; RXN-8317.d
EC numbers: 1.14.99.-
Source identifiers: ModelSEED rxn24803, ModelSEED rxn24804
MetaNetX MNXR177178
